Organism: Oryza sativa

Steps in order:

Reaction 1: Conversion of G6P to F6P
Fructose-6-phosphate is converted to Alpha-D-glucose-6-phosphate by enzymatic activity of glucose-6-phosphate isomerase.
Outputs: Fru(6)P
Compartment: cytosol
Catalysed by: glucose 6-phosphate isomerases, glucose-6-phosphate isomerase activity (EC 5.3.1.9)
Where:
  Fru(6)P = beta-D-fructofuranose 6-phosphate(2-)
  glucose 6-phosphate isomerases = any of glucose-6-phosphate isomerase A (Os03g0776000), glucose-6-phosphate isomerase B (Os06g0256500), glucose-6-phosphate isomerase (pgi)
Leads to: step 2
Leads on, in another pathway, to: mannose-6-phosphate->fructose-6-phosphate; D-fructose-6-phosphate + ATP => D-fructose 1,6-bisphosphate + ADP [cytosol]

Reaction 2: Conversion of F6P to M6P
Reversible conversion of fructose-6-phosphate to mannose-6-phosphate by the enzymatic activity of mannose-6-phosphate isomerase.
Reaction: Fru(6)P → Man6P
Compartment: cytosol
Catalysed by: mannose-6-phosphate isomerase, mannose-6-phosphate isomerase activity (EC 5.3.1.8)
Where:
  Man6P = D-mannopyranose 6-phosphate(2-)
  mannose-6-phosphate isomerase = any of mannose-6-phosphate isomerase (Os01g0127900), mannose-6-phosphate isomerase (LOC_Os09g22090), mannose-6-phosphate isomerase (Os11g0600900)
Follows, from another pathway: Mannokinase
Leads to: step 3

Reaction 3: Conversion of M6P to M1P
Mannose-6-phosphate is converted to alpha-D-mannose 1-phosphate by enzymatic activity of phosphomannomutase.
Reaction: Man6P → alpha-D-mannose 1-phosphate
Compartment: cytosol
Catalysed by: phosphomannomutase (PMM), phosphomannomutase activity (EC 5.4.2.8)
Follows, from another pathway: Mannokinase
Leads to: step 4
Leads on, in another pathway, to: Mannose-1-phosphate guanylyltransferase (GDP)

Reaction 4: Conversion of M1P to GDP-mannose
Alpha-D-mannose 1-phosphate is converted to GDP-D-mannose by enzymatic activity of mannose-1-phosphate guanylyltransferase.
Reaction: alpha-D-mannose 1-phosphate + GTP → GDP-Man + PPi
Compartment: cytosol
Catalysed by: mannose-1-phosphate guanylyltransferase, mannose-1-phosphate guanylyltransferase (GTP) activity (EC 2.7.7.13)
Where:
  GDP-Man = GDP-alpha-D-mannose(2-)
  mannose-1-phosphate guanylyltransferase = any of mannose-1-phosphate guanyltransferase (Os01g0847200), mannose-1-phosphate guanyltransferase (Os08g0237200), mannose-1-phosphate guanyltransferase (Os03g0268400)
PMID: 26715595
Leads to: step 5

Reaction 5: Conversion of GDP-mannose to GDP-galactose
GDP-D-mannose is converted to GDP-L-galactose by enzymatic activity of GDP-D-mannose-3,5-epimerase.
Reaction: GDP-Man → GDP-L-galactose
Compartment: cytosol
Catalysed by: GDP-D-mannose-3,5-epimerase (GME-1), GDP-mannose 3,5-epimerase activity (EC 5.1.3.18)
PMID: 16413588
Leads to: step 6

Reaction 6: Conversion of GDP-galactose to Gal1P
Conversion of GDP-L-galactose to L-galactose-1-PO4 is facilitated by the enzymatic activity of GDP-L-galactose pyrophosphatase.
Reaction: GDP-L-galactose + H2O → GMP + alpha-L-galactose-1-phosphate
Compartment: cytosol
Catalysed by: GDP-L-galactose pyrophosphatase, GDP-L-galactose phosphorylase activity (EC 2.7.7.69)
Where:
  GMP = guanosine 5'-monophosphate(2-)
  alpha-L-galactose-1-phosphate = beta-L-galactose 1-phosphate
  GDP-L-galactose pyrophosphatase = any of GDP-L-galactose pyrophosphatase (Os01g0901300), GDP-L-galactose pyrophosphatase (Os12g0190000)
PMID: 25938231, 18463094, 17462988
Leads to: step 7

Reaction 7: Conversion of G1P to L-Gal
Conversion of galactose-1-phosphate to galactose is facilitated by the enzymatic activity of L-galactose-1-phosphate phosphatase.
Reaction: alpha-L-galactose-1-phosphate [cytosol] + H2O → L-galactose [cytosol] + Pi [cytosol]
Catalysed by: IMP-1 (Os03g0587000) [cytosol], L-galactose-1-phosphate phosphatase activity
Where:
  L-galactose = alpha-L-galactose
PMID: 25938231
Leads to: step 8

Reaction 8: Conversion of L-Gal to L-galactono-1,4-lactone
L-galatose is converted to L-galactono-1,4-lactone by enzymatic activity of L-galactose dehydrogenase.
Reaction: NAD+ + L-galactose → NADH + H+ + L-galactono-1,4-lactone
Compartment: cytosol
Catalysed by: L-galactose dehydrogenase (LOC_Os12g29760), L-galactose dehydrogenase activity (EC 1.1.1.316)
PMID: 12047629, 28142093
Leads to: step 9

Reaction 9: Formation of ascorbate from L-galactono-1,4-lactone
L-galactono-1,4-lactone is converted to L-ascorbate by enzymatic activity of galactonolactone dehydrogenase.
Reaction: 2 ferricytochrome c [mitochondrial inner membrane] + L-galactono-1,4-lactone [cytosol] → 2 ferrocytochrome c [mitochondrial inner membrane] + 3 H+ [mitochondrial intermembrane space] + AscH- [cytosol]
Catalysed by: L-galactonolactone dehydrogenase [mitochondrial inner membrane], galactonolactone dehydrogenase activity (EC 1.3.2.3)
Where:
  AscH- = L-ascorbate
  L-galactonolactone dehydrogenase = any of FAD-binding and arabino-lactone oxidase domains containing protein (GLDH2), FAD-binding and arabino-lactone oxidase domains containing protein (GLDH1)
PMID: 10806250

Genes (17): GLDH1, GLDH2, GME-1, LOC_Os09g22090, LOC_Os12g29760, Os01g0127900, Os01g0847200, Os01g0901300, Os03g0268400, Os03g0587000, Os03g0776000, Os06g0256500, Os08g0237200, Os11g0600900, Os12g0190000, PMM, pgi

These steps make up the pathway: Ascorbate biosynthesis
Plant Reactome R-OSA-1119410; GO: L-ascorbic acid biosynthetic process (GO:0019853)

Parent pathway: Cofactor biosyntheses

Ascorbate (vitamin C) is an important antioxidant and an enzyme cofactor. It is synthesized via two routes in plants: L-Galactose pathway; and L-Gulose pathway. The pathway showed here is L-Galactose pathway and also known as Smirnoff-Wheeler pathway (Wheeler et al., 1998). All the enzymes of this pathway are cytosolic except the L-galctonolactone dehydrogenase (GLDH), which catalyzes last reaction (L-galactono-1,4-lactone --> ascorbate). GLDH is located on inner mitochondrial membrane (Wheeler et al., 1998; Bartoli et al., 2000). According to Bartoli et al., 2000, L-galactono-1,4-lactone may diffuse through the outer mitochondrial membrane, which is highly permeable, while a specific ascorbate transporter may be required for transport across the inner membrane, which is selectively permeable. As GLDH spans the inner mitochondrial membrane, no transporters would be required, since the catalytic site of GLDH faces the intermembrane space (Bartoli et al., 2000).
PMID: 18463094, 12047629, 17462988, 17485088, 16413588, 17961936, 25938231, 26715595, 28142093, 11337405, 10806250, 9620799